CMP-N-acetylneuraminate + N-Acetylneuraminyl-D-galactosyl-N-acetyl-D-galactosaminyl-(N-acetylneuraminyl)-D-galactosyl-D-glucosylceramide <=> CMP + GT1b
KEGG reaction R04661

Equation:
CMP-N-acetylneuraminate + N-Acetylneuraminyl-D-galactosyl-N-acetyl-D-galactosaminyl-(N-acetylneuraminyl)-D-galactosyl-D-glucosylceramide <=> CMP + GT1b

Compounds:
  CMP (C00055, C9H14N3O8P)
  CMP-N-acetylneuraminate (C00128, C20H31N4O16P)
  N-Acetylneuraminyl-D-galactosyl-N-acetyl-D-galactosaminyl-(N-acetylneuraminyl)-D-galactosyl-D-glucosylceramide (C04927, C67H113N4O39R)
  GT1b (C06140, C78H130N5O47R)

Substrate-product pairs:
  CMP / CMP-N-acetylneuraminate (RC00009)
  N-Acetylneuraminyl-D-galactosyl-N-acetyl-D-galactosaminyl-(N-acetylneuraminyl)-D-galactosyl-D-glucosylceramide / GT1b (RC00265)

Enzymes:
  2.4.99.9 Transferred to (EC 2.4.3.8)

Comment:
  Same as: R06000
